glycerophosphate shuttle (Dmel)
GO-CAM causal activity model. Organism: Drosophila melanogaster.
Gene products: Gpdh1, Gpo1, porin

Activities:
1. glycerol-3-phosphate dehydrogenase (quinone) activity, enabled by Gpo1 [mutant phenotype: PMID 3147213]
   sn-glycerol 3-phosphate(2-) => glycerone phosphate(2-) [FB:FBrf0048246, PMID 3147213]
   occurs in: mitochondrial inner membrane [PMID 4202771]
   part of: glycerol-3-phosphate shuttle [PMID 3147213]

2. voltage-gated monoatomic anion channel activity, enabled by porin [direct assay: PMID 14695259]
   glycerone phosphate(2-) => glycerone phosphate(2-) [FB:FBrf0167356, PMID 14695259]
   occurs in: mitochondrial outer membrane [PMID 36517509]
   part of: mitochondrial transmembrane transport [PMID 15054101]

3. glycerol-3-phosphate dehydrogenase (NAD+) activity, enabled by Gpdh1 [direct assay: PMID 4204332]
   NADH(2-) + glycerone phosphate(2-) => NAD(1-) + sn-glycerol 3-phosphate(2-)
   occurs in: cytosol [PMID 109448]
   part of: glycerol-3-phosphate shuttle [PMID 405967]

4. voltage-gated monoatomic anion channel activity, enabled by porin [direct assay: PMID 14695259]
   sn-glycerol 3-phosphate(2-) => sn-glycerol 3-phosphate(2-) [FB:FBrf0167356, PMID 14695259]
   occurs in: mitochondrial outer membrane [PMID 36517509]
   part of: mitochondrial transmembrane transport [PMID 15054101]